AMP biosynthesis via de novo pathway in Streptococcus pneumoniae (strain ATCC 700669 / Spain 23F-1)

Class: Purine metabolism

Sub-pathway: AMP from IMP
Step 1 of 2: Adenylosuccinate synthetase, gene purA (SPN23F00230), UniProt B8ZJJ5, EC 6.3.4.4
  IMP + L-aspartate + GTP = N(6)-(1,2-dicarboxyethyl)-AMP + GDP + phosphate + 2 H(+) [RHEA:15753]
  Cofactors: Mg(2+)
  Location: Cytoplasm
  Function: Plays an important role in the de novo pathway of purine nucleotide biosynthesis. Catalyzes the first committed step in the biosynthesis of AMP from IMP.
  Evidence for the pathway: by sequence model
